Causal activity model. Organism: Homo sapiens.

1. 1-acylglycerophosphocholine O-acyltransferase activity, enabled by LPCAT1 [PMID 21498505]
   1,2-diacyl-sn-glycero-3-phosphocholine (located in endoplasmic reticulum membrane) + palmitoyl-CoA(4-) => 1-O-acyl-sn-glycero-3-phosphocholine + coenzyme A(4-) [PMID 18156367, PMID 21498505]
   occurs in: endoplasmic reticulum membrane [PMID 21498505]
   part of: phosphatidylcholine acyl-chain remodeling (part of surfactant homeostasis) [PMID 21498505]
2. phosphatidylcholine transfer activity, enabled by STARD10 [PMID 26048993]
   1-O-acyl-sn-glycero-3-phosphocholine => 1,2-diacyl-sn-glycero-3-phosphocholine (located in cytoplasmic side of membrane) [PMID 26048993]
   occurs in: cytosol [PMID 26048993]
   part of: intermembrane lipid transfer (part of surfactant homeostasis) [PMID 26048993]
3. phosphatidylcholine floppase activity, enabled by ABCA3 [PMID 27177387]
   1,2-diacyl-sn-glycero-3-phosphocholine (located in cytoplasmic side of membrane) => 1,2-dihexadecanoyl-sn-glycero-3-phosphocholine (located in lumenal side of membrane) [PMID 27177387]
   occurs in: alveolar lamellar body membrane (part of pulmonary alveolar type 2 cell) [PMID 11940594]
   part of: phospholipid translocation (part of surfactant homeostasis) [PMID 17574245]

Gene products: ABCA3, LPCAT1, STARD10

Model: Transfer of PtdCho in alveolar lamellar body membrane (Human)